Carnitine biosynthesis in Homo sapiens (Human)

Class: Amine and polyamine biosynthesis

Member: 4-trimethylaminobutyraldehyde dehydrogenase, gene ALDH9A1, UniProt P49189, EC 1.2.1.47, 1.2.1.3, 1.2.1.46, 1.2.1.19
  4-(trimethylamino)butanal + NAD(+) + H2O = 4-(trimethylamino)butanoate + NADH + 2 H(+) [RHEA:17985] PMID:10702312, PMID:30914451, PMID:8645224
  an aldehyde + NAD(+) + H2O = a carboxylate + NADH + 2 H(+) [RHEA:16185] PMID:10702312, PMID:1799975, PMID:30914451, PMID:8645224
  4-aminobutanal + NAD(+) + H2O = 4-aminobutanoate + NADH + 2 H(+) [RHEA:19105] PMID:10702312, PMID:1799975, PMID:30914451, PMID:8645224
  formaldehyde + NAD(+) + H2O = formate + NADH + 2 H(+) [RHEA:16425] PMID:1799975
  acetaldehyde + NAD(+) + H2O = acetate + NADH + 2 H(+) [RHEA:25294] PMID:1799975
  imidazole-4-acetaldehyde + NAD(+) + H2O = imidazole-4-acetate + NADH + 2 H(+) [RHEA:31059] PMID:1799975
  acrolein + NAD(+) + H2O = acrylate + NADH + 2 H(+) [RHEA:69084] PMID:1799975
  (5-hydroxyindol-3-yl)acetaldehyde + NAD(+) + H2O = (5-hydroxyindol-3-yl)acetate + NADH + 2 H(+) [RHEA:31215] PMID:1799975
  3,4-dihydroxyphenylacetaldehyde + NAD(+) + H2O = 3,4-dihydroxyphenylacetate + NADH + 2 H(+) [RHEA:69080] PMID:1799975
  spermine monoaldehyde + NAD(+) + H2O = N-(2-carboxyethyl)spermidine + NADH + 2 H(+) [RHEA:69168] PMID:1799975
  propanal + NAD(+) + H2O = propanoate + NADH + 2 H(+) [RHEA:67256] PMID:1799975
  butanal + NAD(+) + H2O = butanoate + NADH + 2 H(+) [RHEA:69088] PMID:1799975
  pentanal + NAD(+) + H2O = pentanoate + NADH + 2 H(+) [RHEA:69092] PMID:1799975
  hexanal + NAD(+) + H2O = hexanoate + NADH + 2 H(+) [RHEA:67276] PMID:1799975
  Location: Cytoplasm, cytosol. Cytoplasm
  Evidence for the pathway: curator inference (PMID:10702312, PMID:30914451)
Member: Gamma-butyrobetaine dioxygenase, gene BBOX1, UniProt O75936, EC 1.14.11.1
  4-(trimethylamino)butanoate + 2-oxoglutarate + O2 = carnitine + succinate + CO2 [RHEA:24028] PMID:20599753
  Cofactors: Fe(2+), L-ascorbate
  Location: Cytoplasm
  Function: Catalyzes the formation of L-carnitine from gamma-butyrobetaine.
  Evidence for the pathway: experimental (PMID:20599753, PMID:9753662)
Member: Trimethyllysine dioxygenase, mitochondrial, gene TMLHE, UniProt Q9NVH6, EC 1.14.11.8
  N(6),N(6),N(6)-trimethyl-L-lysine + 2-oxoglutarate + O2 = (3S)-3-hydroxy-N(6),N(6),N(6)-trimethyl-L-lysine + succinate + CO2 [RHEA:14181] PMID:27965989, PMID:28045275
  Cofactors: Fe(2+), L-ascorbate
  Location: Mitochondrion matrix
  Function: Converts trimethyllysine (TML) into hydroxytrimethyllysine (HTML) in the carnitine biosynthesis pathway.
  Function: [Isoform 2]: Lacks trimethyllysine dioxygenase activity.
  Function: [Isoform 3]: Lacks trimethyllysine dioxygenase activity.
  Function: [Isoform 4]: Lacks trimethyllysine dioxygenase activity.
  Function: [Isoform 5]: Lacks trimethyllysine dioxygenase activity.
  Evidence for the pathway: experimental (PMID:11431483)
